absinthin
Type: natural product

Targets:
- TAS2R30 [TAS2R30] (agonist; pEC50 6.4; human; PMID 20022913)
- TAS2R46 [TAS2R46] (agonist; pEC50 5.0; human; PMID 17595105)